FMN regulon
Desulfovibrio piger ATCC 29098, RegPrecise 3

Biological process: Riboflavin biosynthesis
Effector: Flavin mononucleotide
Regulator family: RF00050
Regulog: FMN - Desulfovibrionales
Regulator type: RNA regulatory element
Size: 1 genes in 1 operons
Method: comparative genomics reconstruction; positions are relative to the first gene's start codon

Regulated operons:
Operon ribB
  Element: TCCATTCTCAGGGCG... at -271 (score 95)
  ribB (DESPIG_01856): 3,4-dihydroxy-2-butanone 4-phosphate synthase
